Relations of Homo sapiens MYH7 in Comparative Toxicogenomics Database, through Pathway Commons
Pathway Commons computed the links between genes from records about chemicals. Many just mean that two genes share a chemical or a treatment in the cited papers.

MYH7 catalyses a step that precedes the step catalysed by F2 [PMID 2030746, 29741611, 35288162]; GJA1 [PMID 17687502, 29741611]; INS [PMID 29741611]; OAS1 [PMID 15732009, 29741611]; PANX1 [PMID 19213873, 29741611].
MYH7 controls expression of NPPB.
MYH7 controls production of ATP [PMID 29741611].
MYH7 has its expression controlled by CAV3 [PMID 12847114].
MYH7 is affected by CGP 52608 [PMID 28238834]; Zinc deficiency [PMID 18356318]; aflatoxin B1 [PMID 27153756]; benzo[a]pyrene [PMID 21871943, 27901495, 35427736]; benzo[e]pyrene [PMID 30157460]; bisphenol A [PMID 37567409]; bosentan [PMID 29741611]; cadmium atom [PMID 36321828]; cadmium dichloride [PMID 23828170]; cyclosporin A [PMID 25562108, 27989131]; daunorubicin [PMID 24853142, 26537877, 28940058]; dexamethasone [PMID 19596060, 34742744]; doxorubicin [PMID 26537877, 28940058, 29385562, 29803840, 30031762]; etoposide [PMID 29397400]; folic acid [PMID 34742744]; ivermectin [PMID 32959892]; methapyrilene [PMID 30157460]; mitoxantrone [PMID 26537877, 28940058]; okadaic acid [PMID 19397276]; perfluorooctanoic acid [PMID 34134420]; phenylephrine; sodium arsenite [PMID 33939924]; sunitinib [PMID 31533062]; trichloroethene [PMID 25847060]; urethane [PMID 28818685].
MYH7 is affected by valproic acid [PMID 29154799].
MYH7 is in a complex with CAPRIN1; RORA.